Pathway figure: Production and function of S1P in the intestine
Paper: Role of sphingosine 1-phosphate (S1P) in sepsis-associated intestinal injury. Gehui Sun, et al. Front Med (Lausanne). 2023;10(2042):1265398. PMC10514503, F1
Text mining of the figure suggests these Homo sapiens genes: ALDH3A2, SPHK1, SFTA3, RBM14, KANK2, CACYBP, TP53INP1, TSACC, RBM14-RBM4

Caption: The production and function of S1P in the intestine. S1P is generated in the intestine through SMase pathway, de novo synthesis and rescue pathway, and the de novo synthesis pathway is the main one. In the SMase pathway, bioactive SLs are hydrolyzed to ceramides by SMases, and in the endoplasmic reticulum, serine and palmitoyl-coA are synthesized by the de novo pathway. Ceramide is transported to the Golgi apparatus to generate sphingosine under the action of ceramidase, S1P under the catalysis of intracellular SphK1/2, and hexadecenal and phosphoethanolamine under the action of SPL. In addition, sphingosine can also be acylated by ceramide synthetase to form ceramides in the ER, a process known as the “salvage pathway.”
